D-ALPHABETA-D-HEPTOSE-7-PHOSPHATE (cpd26805) in ModelSEED biochemistry

formula C7H13O10P, charge -2, mass 290.0; SMILES O=P([O-])([O-])OC[C@@H](O)[C@H]1OC(O)[C@@H](O)[C@@H](O)[C@@H]1O; InChIKey SDADNVAZGVDAIM-NNPWBXLPSA-L

Synonyms: D-glycero-D-manno-heptose 7-phosphate; D-alpha,beta-D-heptose 7-phosphate; D-glycero-D-heptose 7-P; D-glycero-alpha,beta-D-manno-heptose 7-P

MetaCyc D-ALPHABETA-D-HEPTOSE-7-PHOSPHATE; BiGG gmhep7p

Formed in:
- Sedoheptulose7-phosphate <=> D-ALPHABETA-D-HEPTOSE-7-PHOSPHATE (rxn26079, EC 5.3.1.28)
Consumed in:
- ATP + D-ALPHABETA-D-HEPTOSE-7-PHOSPHATE <=> ADP + H+ + D-Glycero-D-manno-heptose1-7-bisphosphate (rxn26080, EC 2.7.1.167)
- ATP + D-ALPHABETA-D-HEPTOSE-7-PHOSPHATE <=> ADP + H+ + D-glycero-alpha-D-manno-Heptose 1,7-bisphosphate (rxn42946, EC 2.7.1.168)